Automatic matches of the figure's words to Homo sapiens gene names (unchecked): C2, VVS, C3, ICAM1, VCAM1, C5, C6
Automatic matches of the figure's words to Mus musculus gene names (unchecked): C2, C3, C6

Caption: Pathophysiology and management of CVD. Genetic, environmental and behavioral risk factors cause an increase in HIFs and tissue metabolites leading to increases in MMPs. Increased venous hydrostatic pressure also causes changes in shear stress, endothelial dysfunction, glycocalyx injury, increased permeability, leukocyte infiltration, and increased adhesion molecules, inflammatory cytokines, reactive oxygen species (ROS), and reactive nitrogen species (RNS), leading to further increases in MMPs. Increased MMPs cause VSM hyperpolarization and relaxation as well as ECM degradation leading to vein wall dilation, and progressive increases in venous hydrostatic pressure (vicious cycle). Increased MMPs generally promote ECM degradation particularly in atrophic regions. Other theories (indicated by interrupted arrows) suggest a compensatory anti-inflammatory pathway involving prostaglandins and their receptors that leads to decreased MMPs, ECM accumulation in hypertrophic regions, and tortuous VVs. Increased venous hydrostatic pressure in the lower extremity saphenous and femoral veins also causes venous valve dysfunction and venous reflux. Progressive vein wall dilation and valve dysfunction lead to different stages of CVD and CVI. Current treatment (presented in shaded arrows) includes compression stockings, venotonics and other pharmacological and surgical approaches. MMP Inhibitors (also presented in shaded arrows) may provide potential tools for the management of CVD/CVI.
Paper: Mechanisms of Lower Extremity Vein Dysfunction in Chronic Venous Disease and Implications in Management of Varicose Veins. Joseph D. Raffetto, et al. Vessel Plus. ;5:36. PMC8270011, F2
Pathway figure: Lower Extremity Vein Dysfunction in Chronic Venous Disease and Implications in Management of Varicose Veins
